UMP biosynthesis via salvage pathway in Acidovorax sp. (strain JS42)

Class: Pyrimidine metabolism

Sub-pathway: UMP from uracil
Step 1 of 1: Uracil phosphoribosyltransferase, gene upp (Ajs_1893), UniProt A1W748, EC 2.4.2.9
  UMP + diphosphate = 5-phospho-alpha-D-ribose 1-diphosphate + uracil [RHEA:13017]
  Cofactors: Mg(2+)
  Regulation: Allosterically activated by GTP.
  Function: Catalyzes the conversion of uracil and 5-phospho-alpha-D-ribose 1-diphosphate (PRPP) to UMP and diphosphate.
  Evidence for the pathway: by sequence model
